N,N-dimethyl-2-(2-amino-4-fluorophenylthio)benzylamine
Rattus norvegicus, Comparative Toxicogenomics Database, MeSH C475911

N,N-dimethyl-2-(2-amino-4-fluorophenylthio)benzylamine binds to protein:
- Slc6a4 (PMID 31153898)
